# Pseudouridine synthase RluA
Organism: Homo sapiens
Source: UniProt family, family

Members (4):
- RPUSD1, RPUSD2, RPUSD3, RPUSD4